Hmga1 mouse PMID:22355763
GO-CAM causal activity model. Organism: Mus musculus.

Steps, upstream to downstream:
1. activity of Hmga1 [direct assay: PMID 22355763]
   occurs in: nucleus [PMID 22355763]
2. activity of Hmga1 [direct assay: PMID 22355763]
   is causally upstream of or within response to insulin [direct assay: PMID 22355763]
3. activity of Hmga1 [direct assay: PMID 22355763]
   is causally upstream of or within step 4 (gene expression) [direct assay: PMID 22355763]
4. gene expression
   input: Insr [PMID 22355763]; Igfbp1 [PMID 22355763]
5. activity of Hmga1 [direct assay: PMID 22355763]
   is causally upstream of or within insulin receptor signaling pathway [direct assay: PMID 22355763]
6. DNA binding, enabled by Hmga1 [direct assay: PMID 22355763]

Gene products: Hmga1, Igfbp1, Insr